4-phospho-D-erythronate + H2O = D-erythronate + phosphate
Rhea reaction RHEA:86555

Left side:
- 4-phospho-D-erythronate [4-O-phosphonato-D-erythronate(3−)]: CHEBI:58766; formula C4H6O8P, charge -3; SMILES O=C([O-])[C@H](O)[C@H](O)COP(=O)([O-])[O-]
- H2O [water]: CHEBI:15377; formula H2O, charge 0; SMILES O
Right side:
- D-erythronate: CHEBI:136591; formula C4H7O5, charge -1; SMILES O=C([O-])[C@H](O)[C@H](O)CO
- phosphate [hydrogenphosphate]: CHEBI:43474; formula HO4P, charge -2; SMILES O=P([O-])([O-])O
Reaction SMILES (left to right): O=C([O-])[C@H](O)[C@H](O)COP(=O)([O-])[O-].[H]O[H]>>O=C([O-])[C@H](O)[C@H](O)CO.O=P([O-])([O-])O
Status: approved, chemically balanced.

Enzymes curated in Swiss-Prot (8 proteins, 8 organisms):
- Homo sapiens (Human): PGP, Phosphoglycolate phosphatase (A6NDG6; experimental; PMID:27294321)
- Mus musculus (Mouse): Pgp, Phosphoglycolate phosphatase (Q8CHP8; experimental; PMID:27294321)
- Plasmodium falciparum (isolate 3D7): PGP, Phosphoglycolate phosphatase (Q8IBV0; experimental; PMID:31822583)
- Saccharomyces cerevisiae (strain ATCC 204508 / S288c) (Baker's yeast): PHO13, Phosphoglycolate phosphatase (P19881; experimental; PMID:27294321)
- Bos taurus (Bovine): PGP, Phosphoglycolate phosphatase (Q2T9S4; by similarity)
- Gallus gallus (Chicken): PGP, Phosphoglycolate phosphatase (Q5F4B1; by similarity)
- Rattus norvegicus (Rat): Pgp, Phosphoglycolate phosphatase (D3ZDK7; by similarity)
- Schizosaccharomyces pombe (strain 972 / ATCC 24843) (Fission yeast): pho2, Phosphoglycolate phosphatase (Q00472; by similarity)

Literature: PMID:27294321
